DNA double-strand break repair pathway choice and cancer
DNA double-strand break repair pathway choice and cancer. Tomas Aparicio, et al. DNA Repair (Amst). ;19:169-175. PMC4051845, F1

The three major modalities of DSB repair (NHEJ, HDR and MMEJ/SSA) are depicted. NHEJ can process ligatable DNA ends but is inhibited by modified/damaged DNA ends. In contrast, MMEH or HDR, which both initiate by resection, can process both types of ends. Competition between NHEJ and HDR takes place directly on DNA ends between KU and MRN, as well as in the vicinity of the break between 53BP1 and BRCA1. HDR is not operating in G1 due to the absence of a sister chromatin as homologous template. NHEJ in S-phase is toxic. See text for details.

Automatic matches of the figure's words to Homo sapiens gene names (unchecked): RIF1, BARD1, BRCA1
Automatic matches of the figure's words to Mus musculus gene names (unchecked): Rif1, Bard1, Brca1
